RHEA:12076: aryl-alcohol dehydrogenase

Enzyme classification: EC 1.1.1.90, aryl-alcohol dehydrogenase
Equation: an aromatic primary alcohol + NAD(+) = an aromatic aldehyde + NADH + H(+)
Left side:
- an aromatic primary alcohol [aromatic primary alcohol]: CHEBI:33857; formula CH3OR, charge 0; SMILES *CO
- NAD(+) [NAD(1−)]: CHEBI:57540; formula C21H26N7O14P2, charge -1; SMILES NC(=O)c1ccc[n+]([C@@H]2O[C@H](COP(=O)([O-])OP(=O)([O-])OC[C@H]3O[C@@H](n4cnc5c(N)ncnc54)[C@H](O)[C@@H]3O)[C@@H](O)[C@H]2O)c1
Right side:
- an aromatic aldehyde [arenecarbaldehyde]: CHEBI:33855; formula CHOR, charge 0; SMILES *C=O
- NADH [NADH(2−)]: CHEBI:57945; formula C21H27N7O14P2, charge -2; SMILES NC(=O)C1=CN([C@@H]2O[C@H](COP(=O)([O-])OP(=O)([O-])OC[C@H]3O[C@@H](n4cnc5c(N)ncnc54)[C@H](O)[C@@H]3O)[C@@H](O)[C@H]2O)C=CC1
- H(+) [hydron]: CHEBI:15378; formula H, charge 1; SMILES [H+]
Reaction SMILES (left to right): *C([H])([H])O.NC(=O)C1=CC=C[N+]([C@@H]2O[C@H](COP(=O)([O-])OP(=O)([O-])OC[C@H]3O[C@@H](N4C=NC5=C4N=CN=C5N)[C@H](O)[C@@H]3O)[C@@H](O)[C@H]2O)=C1>>*C([H])=O.NC(=O)C1=CN([C@@H]2O[C@H](COP(=O)([O-])OP(=O)([O-])OC[C@H]3O[C@@H](N4C=NC5=C4N=CN=C5N)[C@H](O)[C@@H]3O)[C@@H](O)[C@H]2O)C=CC1.[H+]
Status: approved, chemically balanced.
Gene Ontology function: GO:0018456 aryl-alcohol dehydrogenase (NAD+) activity
Cross-references: MetaCyc ARYL-ALCOHOL-DEHYDROGENASE-RXN; KEGG R01487
Comment: Published in: "Identification and characterization of a nicotinamide adenine dinucleotide-dependent para-hydroxybenzyl alcohol-dehydrogenase from Rhodopseudomonas acidophila M402." Yamanaka, K., Minoshima, R. Agric. Biol. Chem. 48:1161-1171, 1984.
Specific form of: a primary alcohol + NAD(+) = an aldehyde + NADH + H(+) (RHEA:10736)
General form of 4 reaction(s):
- benzyl alcohol + NAD(+) = benzaldehyde + NADH + H(+) (RHEA:64696)
- 4-cyanobenzyl alcohol + NAD(+) = 4-cyanobenzaldehyde + NADH + H(+) (RHEA:65044)
- 4-acetoxybenzyl alcohol + NAD(+) = 4-acetoxybenzaldehyde + NADH + H(+) (RHEA:65048)
- 4-(trifluoromethyl)benzyl alcohol + NAD(+) = 4-(trifluoromethyl)benzaldehyde + NADH + H(+) (RHEA:65052)

Enzymes curated in Swiss-Prot (8 proteins, 6 organisms):
- Bacteroides fragilis (strain ATCC 25285 / DSM 2151 / CCUG 4856 / JCM 11019 / LMG 10263 / NCTC 9343 / Onslow / VPI 2553 / EN-2): hdhA, 7alpha-hydroxysteroid dehydrogenase (Q5LA59; experimental; PMID:21600233)
- Homo sapiens (Human): ADH1B, Alcohol dehydrogenase 1B (P00325; physiological direction left-to-right; experimental; PMID:6342669); ADH1C, Alcohol dehydrogenase 1C (P00326; experimental; PMID:6342669)
- Acinetobacter guillouiae (Acinetobacter genomosp. 11): Aryl-alcohol dehydrogenase (P46364)
- Pan troglodytes (Chimpanzee): ADH1B, Alcohol dehydrogenase 1B (Q5R1W2; physiological direction left-to-right; by similarity)
- Papio hamadryas (Hamadryas baboon): ADH1C, Alcohol dehydrogenase 1C (O97959; by similarity); ADH1B, Alcohol dehydrogenase 1B (P14139; physiological direction left-to-right; by similarity)
- Pseudomonas putida (Arthrobacter siderocapsulatus): xylB, Aryl-alcohol dehydrogenase (P39849)

Literature: PMID:5778658
